A regulatory unit for balancing the storage carbohydrate biosynthesis
Yeast glucose pathways converge on the transcriptional regulation of trehalose biosynthesis. Eva Apweiler, et al. BMC Genomics. 2012;13:239-239. PMC3472246, F7

A regulatory unit for balancing the storage carbohydrate biosynthesis. The inferred transcription network between Tps2, Tsl1, and Gph1 (purple and green; as in Figure E) is integrated into the metabolic pathway (grey) in which they are functioning.
